Reaction: H2O + Ceftizoxime <-> Substituted beta-amino acid (SABIO-RK)
MetaNetX Reaction: MNXR129659

Escherichia coli: beta-lactamase (EC 3.5.2.6), blaCTX-M-14 (Q9L5C7). Source: Biochemical characterisation of the CTX-M-14 beta-lactamase (PMID 17207608).
  - H2O + Ceftizoxime => Substituted beta-amino acid; kcat/Km(Ceftizoxime) 8e+04 ± 1e+04 M^-1 s^-1
Serratia marcescens: beta-lactamase (EC 3.5.2.6), P52699. Source: Molecular characterization of an enterobacterial metallo beta-lactamase found in a clinical isolate of Serratia marcescens that shows imipenem resistance (PMID 8141584).
  - Ceftizoxime + H2O => Substituted beta-amino acid; cofactor Zn2+; rate law Michaelis-Menten; recombinant; pH 7, 30 °C; concentration(Zn2+) 0.0001 M, Km(Ceftizoxime) 2.07e-06 M
Stenotrophomonas maltophilia: beta-lactamase (EC 3.5.2.6).
  - H2O + Ceftizoxime => Substituted beta-amino acid; rate law Michaelis-Menten; recombinant; pH 7, 25 °C; Km(Ceftizoxime) 7.9e-06 ± 1.6e-06 M, concentration(Ceftizoxime) 7.9e-07 to 7.9e-05 M, kcat 2.7 ± 0.1 s^-1, kcat/Km(Ceftizoxime) 3.4e+05 M^-1 s^-1